An enzyme class
Reactions measured:
- L-Lysine <-> D-Lysine

EC 5.1.1.5, lysine racemase (SABIO-RK enzyme)
Other names: lysine racemase
Class: Isomerases > Racemases and epimerases > Acting on amino acids and derivatives